YBR0310 (Enoyl-[acyl-carrier-protein] reductase, mitochondrial, P38071), Saccharomyces cerevisiae S288c
============================================================

Lipid metabolism enzyme curated in SwissLipids (SLP:000001784). Curated reactions: 2.

- 1 NADPH + 1 (2E,4E)-hexadienoyl-CoA + 1 H+ => 1 NADP+ + 1 (4E)-hexenoyl-CoA [RHEA:54909]
- (2E)-hexenoyl-CoA + NADPH + H+ => hexanoyl-CoA + NADP+ [RHEA:44957]